MNXR130953: alpha-glucosidase

Reaction: D-maltose + phenol = Phenyl alpha-D-maltoside + H2O
Not balanced or not checked.
EC numbers: 3.2.1.20 (alpha-glucosidase)

The same reaction in each source database:
- SABIO-RK 11960: H2O + Phenyl alpha-D-maltoside = Maltose + Phenol
